ADP-L-glycero-beta-D-manno-heptose biosynthesis in Azoarcus olearius

Class: Nucleotide-sugar biosynthesis

Sub-pathway: ADP-L-glycero-beta-D-manno-heptose from D-glycero-beta-D-manno-heptose 7-phosphate
Step 4 of 4: ADP-L-glycero-D-manno-heptose-6-epimerase, gene hldD (azo3564), UniProt A1KBH4, EC 5.1.3.20
  ADP-D-glycero-beta-D-manno-heptose = ADP-L-glycero-beta-D-manno-heptose [RHEA:17577]
  Cofactors: NADP(+)
  Evidence for the pathway: by sequence model
